Organism: Homo sapiens
Source: miRTarBase
Content: experimentally tested microRNA to target interactions; genes are those of the organism named

Weak evidence from HITS-CLIP, PMID 23313552 (2):
MEAF6, MINK1

Weak evidence from HITS-CLIP, PMID 23824327 (3):
APAF1 CA8 SH3BP2

Weak evidence from HITS-CLIP, PMID 27418678 (1):
SH3TC2

Weak evidence from PAR-CLIP, PMID 20371350 (10):
- AKR1B10 (aldo-keto reductase family 1 member B10)
- DIPK2B (divergent protein kinase domain 2B)
- FAM228A (family with sequence similarity 228 member A)
- FRMPD4 (FERM and PDZ domain containing 4)
- NIBAN2 (niban apoptosis regulator 2)
- PRELP (proline and arginine rich end leucine rich repeat protein)
- SAMD14 (sterile alpha motif domain containing 14)
- SCAMP4 (secretory carrier membrane protein 4)
- SMCR8 (SMCR8-C9orf72 complex subunit)
- ZNF264 (zinc finger protein 264)

Weak evidence from PAR-CLIP, PMID 21572407 (3):
KLHL15, MYH2, TSPYL1

Weak evidence from PAR-CLIP, PMID 22012620 (1):
- CLDN11 (claudin 11)

Weak evidence from PAR-CLIP, PMID 22100165 (6):
ZFP3, ONECUT1, MLLT11, HMCN1, MSH6, MRO

Weak evidence from PAR-CLIP, PMID 23446348 (11):
CPM, HOXB6, OGT, ZNF354B, NONO, EVX1, GGCX, KCTD12, ZNF366, PPP1R9B, GIGYF1

Weak evidence from PAR-CLIP, PMID 23592263 (92):
- ALPK3 (alpha kinase 3)
- ANKRD33B (ankyrin repeat domain 33B)
- APOA1 (apolipoprotein A1)
- ASH1L (ASH1 like histone lysine methyltransferase)
- BCL2L2-PABPN1 (BCL2L2-PABPN1 readthrough)
- BTG2 (BTG anti-proliferation factor 2)
- C20orf96 (chromosome 20 open reading frame 96)
- CALR (calreticulin)
- CDCA3 (cell division cycle associated 3)
- CIAPIN1 (cytokine induced apoptosis inhibitor 1)
- CILK1 (ciliogenesis associated kinase 1)
- COX15 (cytochrome c oxidase assembly factor COX15)
- DAB2 (DAB adaptor protein 2)
- DUSP9 (dual specificity phosphatase 9)
- EPB41L4B (erythrocyte membrane protein band 4.1 like 4B)
- FAM168A (family with sequence similarity 168 member A)
- FAM234A (family with sequence similarity 234 member A)
- FN3K (fructosamine 3 kinase)
- FOSL1 (FOS like 1, AP-1 transcription factor subunit)
- FXYD1 (FXYD domain containing ion transport regulator 1)
- GLO1 (glyoxalase I)
- GLUD1 (glutamate dehydrogenase 1)
- GPR107 (G protein-coupled receptor 107)
- GPR20 (G protein-coupled receptor 20)
- GPR35 (G protein-coupled receptor 35)
- GRINA (glutamate ionotropic receptor NMDA type subunit associated protein 1)
- HCN2 (hyperpolarization activated cyclic nucleotide gated potassium and sodium channel 2)
- HDLBP (high density lipoprotein binding protein)
- HMGXB3 (HMG-box containing 3)
- ICMT (isoprenylcysteine carboxyl methyltransferase)
- IDS (iduronate 2-sulfatase)
- ILK (integrin linked kinase)
- IP6K1 (inositol hexakisphosphate kinase 1)
- KCTD15 (potassium channel tetramerization domain containing 15)
- KDM5C (lysine demethylase 5C)
- KLHDC3 (kelch domain containing 3)
- LENG8 (leukocyte receptor cluster member 8)
- LHFPL3 (LHFPL tetraspan subfamily member 3)
- MTHFSD (methenyltetrahydrofolate synthetase domain containing)
- MYL9 (myosin light chain 9)
- MYO1C (myosin IC)
- NAV2 (neuron navigator 2)
- NECAB3 (N-terminal EF-hand calcium binding protein 3)
- NFAT5 (nuclear factor of activated T cells 5)
- NOC2L (NOC2 like nucleolar associated transcriptional repressor)
- NXPH3 (neurexophilin 3)
- OSBP (oxysterol binding protein)
- OTUB1 (OTU deubiquitinase, ubiquitin aldehyde binding 1)
- PABPC1L2A (poly(A) binding protein cytoplasmic 1 like 2A)
- PABPC1L2B (poly(A) binding protein cytoplasmic 1 like 2B)
- PABPN1 (poly(A) binding protein nuclear 1)
- PDGFB (platelet derived growth factor subunit B)
- PDIA6 (protein disulfide isomerase family A member 6)
- PEDS1 (plasmanylethanolamine desaturase 1)
- PEDS1-UBE2V1 (PEDS1-UBE2V1 readthrough)
- PIGP (phosphatidylinositol glycan anchor biosynthesis class P)
- PPM1H (protein phosphatase, Mg2+/Mn2+ dependent 1H)
- PRICKLE4 (prickle planar cell polarity protein 4)
- PRRC2A (proline rich coiled-coil 2A)
- RAB36 (RAB36, member RAS oncogene family)
- RANBP10 (RAN binding protein 10)
- RAPGEF1 (Rap guanine nucleotide exchange factor 1)
- RNF11 (ring finger protein 11)
- SDC2 (syndecan 2)
- SDK1 (sidekick cell adhesion molecule 1)
- SEMA3F (semaphorin 3F)
- SLC48A1 (solute carrier family 48 member 1)
- SNORC (secondary ossification center associated regulator of chondrocyte maturation)
- SNU13 (small nuclear ribonucleoprotein 13)
- SP2 (Sp2 transcription factor)
- SPSB1 (splA/ryanodine receptor domain and SOCS box containing 1)
- SUMO1 (small ubiquitin like modifier 1)
- SYT7 (synaptotagmin 7)
- TAGLN2 (transgelin 2)
- TBL1XR1 (TBL1X/Y related 1)
- TGIF1 (TGFB induced factor homeobox 1)
- TIPE3 (TNF alpha induced protein 8 like 3)
- TMPRSS5 (transmembrane serine protease 5)
- TRIR (telomerase RNA component interacting RNase)
- TRMT9B (tRNA methyltransferase 9B (putative))
- TXNIP (thioredoxin interacting protein)
- UBE2V1 (ubiquitin conjugating enzyme E2 V1)
- UBE4B (ubiquitination factor E4B)
- UBTF (upstream binding transcription factor)
- URM1 (ubiquitin related modifier 1)
- VPS37C (VPS37C subunit of ESCRT-I)
- ZBTB33 (zinc finger and BTB domain containing 33)
- ZBTB7B (zinc finger and BTB domain containing 7B)
- ZFYVE27 (zinc finger FYVE-type containing 27)
- ZNF34 (zinc finger protein 34)
- ZNF467 (zinc finger protein 467)
- ZNF619 (zinc finger protein 619)

Weak evidence from PAR-CLIP, PMID 24398324 (4):
PLCG2, MAT2A, NCOA2, TERB2

Weak evidence from PAR-CLIP, PMID 26701625 (48):
JADE2 PTPA SMARCD1 INTS3 YARS1 CFL1 ZNF385A GAN HDAC5 EHD2 BCL2L1 MIDN PKM NFIC CTSA USP22 HSP90B1 PRAG1 PPP2R2A LMNB2 ADGRL1 FBRS FBXL18 SPATA2 PFN1
KCNC4 SRF SZRD1 HOXD3 SMYD5 RNF40 ZNF516 FBXL19 RCOR1 POLL NLGN2 SETD5 MAFG NACC2 SLC7A5 ZNF496 CCND1 RNF185 NGFR SENP2 CERS2 RHBDF2 SBNO1

Weak evidence from PAR-CLIP, PMID 27292025 (1):
VHLL

microRNA: hsa-miR-3179
